Organism: Canis lupus familiaris
Source: iPTMnet
Note: the organism is that of the substrates

Substrates (phosphorylation sites) (1):
- PLN (phospholamban): S16 (UniProt); PMID 2544595

Enzyme: DMPK
